precorrin-3B synthase
KEGG ortholog K02229
Symbol: cobG
EC: 1.14.13.83

[Reactions catalysed]
- Precorrin 3A + Oxygen + NADH + H+ <=> Precorrin 3B + NAD+ + H2O (R05217)

[Pathways]
- Porphyrin metabolism (map00860)
- Metabolic pathways (map01100)
- Biosynthesis of cofactors (map01240)

[Modules]
- Cobalamin biosynthesis, aerobic, uroporphyrinogen III => precorrin 2 => cobyrinate a,c-diamide (M00925)

[Functional classification]
- Enzymes > 1. Oxidoreductases > 1.14  Acting on paired donors, with incorporation or reduction of molecular oxygen > 1.14.13  With NADH or NADPH as one donor, and incorporation of one atom of oxygen into the other donor > 1.14.13.83  precorrin-3B synthase

[Genes in model organisms]
- Mycobacterium tuberculosis H37Rv: cobG
- Pseudomonas aeruginosa PAO1: PA2906

[Cross-references]
- COG: COG0155
- GO: 0043818
